Limonene (cpd00407) in ModelSEED biochemistry

formula C10H16, charge 0, mass 136.0; SMILES C=C(C)[C@@H]1CC=C(C)CC1; InChIKey XMGQYMWWDOXHJM-SNVBAGLBSA-N

Synonyms: (-)-(4S)-limonene; (-)-(4S)-Limonene; (-)-(S)-limonene; (-)-(S)-Limonene; (-)-Limonene; (-)-limonene; (4S)-limonene; (4S)-1-methyl-4-(prop-1-en-2-yl)cyclohex-1-ene

KEGG C00521; MetaCyc CPD-4886; ChEBI 15383; BiGG limnen

Formed in:
- Geranyldiphosphate => PPi + Limonene (rxn01473, EC 4.2.3.16)
- Neryl diphosphate => PPi + Limonene (rxn21610)
- (E)-geranyl phosphate => PPi + Limonene (rxn39093, EC 4.2.3.16-)
Consumed in:
- NADPH + O2 + H+ + Limonene => H2O + NADP + (-)-trans-Carveol (rxn01786, EC 1.14.13.48)
- NADPH + O2 + H+ + Limonene => H2O + NADP + (-)-trans-Isopiperitenol (rxn01787, EC 1.14.13.47)
- NADPH + O2 + H+ + Limonene => H2O + NADP + Perillyl alcohol (rxn01788, EC 1.14.13.49)
- NADH + O2 + H+ + Limonene => H2O + NAD + (4S)-Limonene-1,2-epoxide (rxn16222, EC 1.14.13.107)
- NADPH + O2 + H+ + Limonene => H2O + NADP + (4S)-Limonene-1,2-epoxide (rxn16226, EC 1.14.13.107)
- O2 + H+ + Limonene + NADH-P-OR-NOP <=> H2O + 4S-limonene-1-2-epoxides + NAD-P-OR-NOP (rxn25551, EC 1.14.13.107)
- NADPH + O2 + H+ + Limonene => H2O + NADP + (4R,6R)-cis-Carveol (rxn25591, EC 1.14.13.48)
- NADPH + O2 + H+ + Limonene => H2O + NADP + (+)-trans-Carveol (rxn27448, EC 1.14.13.48)
- NADPH + O2 + H+ + Limonene => H2O + NADP + (-)-(1S,4S)-limonene-1,2- epoxide (rxn37416, EC 1.14.13.107)
- NADH + O2 + H+ + Limonene => H2O + NAD + (-)-(1S,4S)-limonene-1,2- epoxide (rxn37417, EC 1.14.13.107)
- NADPH + O2 + H+ + Limonene => H2O + NADP + (-)-(1R,4S)-limonene-1,2- epoxide (rxn37418, EC 1.14.13.107)
- NADH + O2 + H+ + Limonene => H2O + NAD + (-)-(1R,4S)-limonene-1,2- epoxide (rxn37419, EC 1.14.13.107)
- O2 + Limonene + Reduced flavin <=> H2O + H+ + (-)-trans-Isopiperitenol + Flavin (rxn41897, EC 1.14.14.99)
- O2 + Limonene + Reduced flavin <=> H2O + H+ + (-)-trans-Carveol + Flavin (rxn44260, EC 1.14.14.51)
- O2 + Limonene + Reduced flavin <=> H2O + H+ + Perillyl alcohol + Flavin (rxn45388, EC 1.14.14.52)
- O2 + Limonene + reduced [NADPH--hemoprotein reductase] <=> H2O + H+ + (-)-trans-Isopiperitenol + oxidized [NADPH--hemoprotein reductase] (rxn48956)
- O2 + Limonene + reduced [NADPH--hemoprotein reductase] <=> H2O + H+ + (-)-trans-Carveol + oxidized [NADPH--hemoprotein reductase] (rxn49174)
- O2 + Limonene + reduced [NADPH--hemoprotein reductase] <=> H2O + H+ + Perillyl alcohol + oxidized [NADPH--hemoprotein reductase] (rxn49547)
- NADPH + O2 + H+ + Limonene => H2O + NADP + Limonene-1-2-epoxides (rxn49741)
- NADH + O2 + H+ + Limonene => H2O + NAD + Limonene-1-2-epoxides (rxn49742)
- H2O + Limonene + Sulfur-Acceptors <=> 2 H+ + Perillyl alcohol + Donor-H2 (rxn55284)
- H2O + Limonene + Acceptor <=> Perillyl alcohol + Donor-H2 (rxn57797)
- O2 + 2 H+ + Limonene + 2 Reduced-ferredoxins <=> H2O + Perillyl alcohol + 2 Oxidized-ferredoxins (rxn60424)